Reaction: CO2 (MNXM13) + NADP(+) (MNXM5) + (3R)-3-Hydroxytetradecanoyl-[acyl-carrier protein] (MNXM728567) + acyl carrier protein = Dodecanoyl-[acyl-carrier protein] (MNXM726234) + carboxyacetyl-[acyl-carrier protein] (MNXM731937) + NADPH (MNXM738702)
Not balanced or not checked.

The same reaction in each source database:
- BiGG: (R)-3-Hydroxytetradecanoyl-[acyl-carrier protein] + Acyl carrier protein + CO2 CO2 + Nicotinamide adenine dinucleotide phosphate = Dodecanoyl-ACP (n-C12:0ACP) + 2 H+ + Malonyl-[acyl-carrier protein] + Nicotinamide adenine dinucleotide phosphate - reduced

Names: 3-hydroxy-myristoyl-ACP synthesis

Source identifiers: BiGG KAS16
MetaNetX MNXR100914
